Organism: Escherichia coli K-12 MG1655
Source: RegulonDB 14.5
Location: 377535-379881, reverse strand
Promoter sequences: the transcription start is the capital letter

Genes in order:
1. frmR (b0357): DNA-binding transcriptional repressor FrmR
2. frmA (b0356): S-(hydroxymethyl)glutathione dehydrogenase
3. frmB (b0355): S-formylglutathione hydrolase FrmB

Transcription units:
- frmR, frmA, frmB; repressed by FrmR. Weak evidence, PMID 27934966.

Operon: frmRAB
